EC 1.14.17.1: dopamine beta-monooxygenase (BRENDA) (part 2 of 4)
Reaction: dopamine + ascorbate + O2 = noradrenaline + dehydroascorbate + H2O

Cofactors:
- ascorbate; Bos taurus, Anser cygnoides domesticus, Homo sapiens, Mus musculus, Penaeus vannamei [Mitrochkine 1998, Xu 2016, Kim 2014, Cheng 2016, Cheng 2017, Punchaichira 2017]
- ascorbate (DBH is an ascorbate-dependent glycoprotein that requires two type 2 bound copper ions per subunit to be active); Homo sapiens [Vendelboe 2016]

Metals and ions:
- Cu2+, Mn2+, Ni2+, Co2+, Zn2+, Pb2+, Fe2+, Fe3+ reduce translation of enzyme at concentrations above 1.5 mM, Ni2+ and Cu2+ inhibit the glycosylation; Rattus norvegicus [Feng 1995]
- the structure of the common DOMON (dopamine beta-monooxygenase N-terminal) domain reveals a possible metal-binding site and a ligand-binding pocket, coordinating residues are Asp99, Leu100, Ala115, and Asp130; Homo sapiens [Vendelboe 2016]
- copper (contains copper); Homo sapiens [Kapoor 2011]
- Cu2+; Bos taurus, Homo sapiens [Rosenberg 1980, Caroldi 1994, De Paris 1995]
- Cu2+ (1.1 Cu2+/subunit, increasing stimulation of activity by addition of up to 1 Cu2+/subunit, further additions up to at least 4 Cu/subunit gave neither stimulation nor inhibition); Bos taurus [Abudu 1998]
- Cu2+ (2,6-dimethylphenyl isocyanide as the isocyanide ligand demonstrated, first: the formation of a mono-DIMPI-four-coordinate complex at each copper, second: the formation of complexes containing more than one isocyanide per copper); Bos taurus [Reedy 1995]
- Cu2+ (3 mol of copper per mol of tetramer, MW 290000); Bos taurus [Ljones 1976]
- Cu2+ (4 atoms of tightly bound copper per tetramer); Homo sapiens [Frigon 1978]
- Cu2+ (DBH is an ascorbate-dependent glycoprotein that requires two type 2 bound copper ions per subunit to be active. copper sites are labile and termed CuH and CuM, respectively. CuH is coordinated to three histidines and CuM to two histidines and a methionine. CuM is involved in dioxygen binding and is the site for substrate hydroxylation, and CuH is the site of electron transfer); Homo sapiens [Vendelboe 2016]
- Cu2+ (Km: 0.00003-0.0002 mM); Bos taurus [Skotland 1979]
- Cu2+ (The enzyme contains two copper centers, one performs the substrate hydroxylation, while the second is used for electron storage/transfer); Homo sapiens [Klinman 2006]
- Cu2+ (a copper protein); Bos taurus [Merkler 1995, Colombo 1987, Aunis 1973, Friedman 1965, Ljones 1976, Abudu 1998]
- Cu2+ (about 8 Cu2+ per tetramer); Bos taurus [Colombo 1987]
- Cu2+ (enzyme contains a constant amount of Cu2+, 2 mol per mol of protein, and a variable amount of Cu2+, copper content is a linear function of the purity of the enzyme); Bos taurus [Friedman 1965]
- Cu2+ (enzyme not activated by exogenous copper but activity decreases at high concentrations); Rattus norvegicus, Felis catus [Fortin 1993]
- Cu2+ (enzyme-bound, required for activity); Penaeus vannamei [Cheng 2017]
- Cu2+ (required); Homo sapiens [Punchaichira 2017]
- Cu2+ (tyramine can bind to either the Cu(I) or Cu(II) forms of TbetaM); Drosophila melanogaster [Hess 2008]
- Fe2+ (0.0004 mM per mol of enzyme); Bos taurus [Friedman 1965]
- Mg2+ (regulates the translation of enzyme and affects the ratio of the two glycosylated forms of the enzyme); Rattus norvegicus [Feng 1995]
- NaCl; Gallus gallus [Long 1981]
- VO2+ (1 VO2+/subunits during catalysis); Bos taurus [Abudu 1998]

Activators (+):
- acetate; Gallus gallus [Long 1981]
- acetate (the enzyme is inactive inactive in absence of activating anion at pH 5.1-5.3, high catalytic activity in presence of 0.2 M acetate buffer); Bos taurus [Terland 2003]
- ascorbic acid (complete dependance on added ascorbate, e.g. isoascorbate, glucoascorbate, D-ascorbate); Bos taurus [Levin 1960]
- cAMP (non-hydrolysable cAMP analog stimulates DBH promoter activity); Rattus norvegicus [Cheng 2008]
- Cl- (the enzyme is inactive inactive in absence of activating anion at pH 5.1-5.3, high catalytic activity in presence of 0.05-0.6 M Cl- in 50 mM Mes buffer. 0.6 M Cl- increases the optimum concentration of ferrocyanide from 0.25 mM to 2 mM); Bos taurus [Terland 2003]
- cytochrome b561 (in ascorbate-loaded vesicle membranes can supply electron equivalents to support extravesicular dopamine beta-hydroxylase activity without the addition of any mediator, this activity is enhanced significantly by the addition of ferricyanide); Bos taurus [Seike 2003]
- dehydroascorbate; Gallus gallus [Long 1981]
- ferricyanide (in ascorbate-loaded vesicle membranes can supply electron equivalents to support extravesicular dopamine beta-hydroxylase activity without the addition of any mediator, this activity is enhanced significantly by the addition of ferricyanide); Bos taurus [Seike 2003]
- fumarate; Gallus gallus, Bos taurus [Long 1981, Levin 1960, Wimalasena 1996]
- phosphate (the enzyme is inactive inactive in absence of activating anion at pH 5.1-5.3, high catalytic activity in presence of 0.1 M phosphate buffer); Bos taurus [Terland 2003]

Inhibitors (-):
- Cu deficiency limits DBM activity in vivo; Rattus norvegicus [Nelson 2009]
- ascorbic acid derivates inhibit the enzyme at higher concentrations; Bos taurus [Wimalasena 1996]
- dithiocarbamate pesticides: increase of inhibitory potency from methyl- and dimethyldithiocarbamates to diethyldithiocarbamates up to the most potent ethylenbisdithiocarbamates; Homo sapiens [De Paris 1995]
- suicide inactivation by benzyl cyanides; Bos taurus [Colombo 1984a]
- (1H)-Imidazole-4-acetic acid; Bos taurus [Townes 1990]
- 1(2H)-Phthalazine hydrazone (hydralazine); Bos taurus [Townes 1990]
- 1-(3,4-Dihydroxybenzyl)imidazole; Bos taurus [Sirimanne 1987]
- 1-(4-Hydroxybenzyl)-2-methylimidazole; Bos taurus [Sirimanne 1987]
- 1-(4-Hydroxybenzyl)imidazole; Bos taurus [Sirimanne 1987]
- 1-(4-Hydroxybenzyl)imidazole-2-thiol; Bos taurus [Kruse 1986]
- 1-(4-Hydroxybenzyl)pyrazole; Bos taurus [Sirimanne 1987]
- 1-(4-hydroxyphenyl)-1-(aminomethyl)-ethene; Bos taurus [May 1996]
- 1-Benzimidazole; Bos taurus [Sirimanne 1987]
- 1-Benzylimidazole; Bos taurus [Sirimanne 1987]
- 1-Isoquinolinecarboxylic acid; Bos taurus [Townes 1990]
- 1-Methylimidazole-2-thiol; Bos taurus [Kruse 1986]
- 1-Phenyl-1-aminomethylethene (suicide inhibition); Bos taurus [May 1983]
- 1-Phenylpropene; Bos taurus [Sirimanne 1987]
- 2(1H)-Pyridinone hydrazone (2-hydrazinopyridine); Bos taurus [Townes 1990]
- 2,2'-Bi-(1H)-imidazole (2,2'-biimidazole); Bos taurus [Townes 1990]
- 2-(4-Hydroxyphenyl)prop-2-enylamine; Bos taurus [Sirimanne 1987]
- 2-Bromo-3-(p-hydroxyphenyl)-1-propene (mechanism-based inhibition); Bos taurus [Colombo 1984b]
- 2-chlorophenethylamine; Bos taurus [Klinman 1982]
- 2-hydroxyphenylacetaldehyde; Bos taurus [Bossard 1986]
- 2-Phenylprop-2-enylamine; Bos taurus [Sirimanne 1987]
- 3-Phenylpropene; Bos taurus [Sirimanne 1987]
- 4-Hydroxy-alpha-methylstyrene; Bos taurus [Sirimanne 1987]
- 4-hydroxybenzaldehyde; Bos taurus [Sirimanne 1987]
- 4-Hydroxybenzyl cyanide; Bos taurus [Colombo 1984a]
- ascorbate; Bos taurus, Gallus gallus [Colombo 1987, Long 1981]
- ascorbate (very strong substrate inhibition that is dependent on the level of the co-substrate, O2, and reductant as well as substrate deuteration, substrate inhibition ameliorated at very high ascorbate levels); Drosophila melanogaster [Hess 2008]
- ascorbic acid oxidase; Bos taurus [Levin 1960]
- Bathocuproine disulfonate; Bos taurus [Skotland 1979]
- beta,beta-difluorophenethylamine (weak competitive inhibitor); Bos taurus [Evans 2003]
- beta-Ethynyltyramine (and enantiomers, mechanism of inhibition); Bos taurus [DeWolf 1989]
- CaNa2EDTA (weak); Homo sapiens [De Paris 1995]
- catechol; Bos taurus [Rosenberg 1980]
- CN-; Bos taurus [Blackburn 1984]
- CO; Bos taurus [Friedman 1965]
- diethyldicarbonate; Bos taurus [Aunis 1973]
- diethyldithiocarbamate; Bos taurus [Aunis 1973, Friedman 1965]
- Disulfiram; Homo sapiens [Caroldi 1994, De Paris 1995]
- Disulfiram (pharmaceutical inhibition of enzyme DBH); Penaeus vannamei [Cheng 2016, Cheng 2017]
- etamicastat; Homo sapiens [Vendelboe 2016]
- ferrocyanide; Bos taurus [Rosenberg 1980]
- histidine; Bos taurus [Izumi 1975]
- hydroquinone; Bos taurus [Rosenberg 1980]
- KCN; Bos taurus [Levin 1960, Friedman 1965]
- malonate; Bos taurus [Colombo 1987]
- N-ethylaniline; Bos taurus [Sirimanne 1987]
- N-Phenylethylenediamine; Bos taurus [Sirimanne 1987]
- N3-; Bos taurus [Blackburn 1984]
- Na2SO3; Bos taurus [Merkler 1995]
- nepicastat; Homo sapiens [Kapoor 2011, Vendelboe 2016]
- norepinephrine; Gallus gallus [Long 1981]
- p-Cresol; Bos taurus [Kruse 1986]
- p-Cresol (mechanism of inhibition); Bos taurus [DeWolf 1988]
- p-Hydroxyphenylacetamide; Bos taurus [Bossard 1986]
- phenylacetaldehyde; Bos taurus [Bossard 1986]
- phenylacetamide; Bos taurus [Bossard 1986]
- Quinoline-2-carboxylic acid; Bos taurus [Townes 1990]
- Sodium diethyldithiocarbamate; Homo sapiens [De Paris 1995]
- tyramine (rate of ascorbate reduction of the E-Cu(II) form of TbetaM is also reduced at high tyramine); Drosophila melanogaster [Hess 2008]

Ki:
- KI as function of pH and fumarate activation; Bos taurus [Kruse 1986]
- 0.0009 mM for 1-Isoquinolinecarboxylic acid; Bos taurus [Townes 1990]
- 0.0011 mM for ascorbate (at 0.05 mM tyramine, pH 6 and 35°C); Drosophila melanogaster [Hess 2008]
- 0.0018 mM for ascorbate (at 0.1 mM tyramine, pH 6 and 35°C); Drosophila melanogaster [Hess 2008]
- 0.0019 mM for 2(1H)-Pyridinone hydrazone; Bos taurus [Townes 1990]
- 0.0057 mM for 1(2H)-Phthalazine hydrazone; Bos taurus [Townes 1990]
- 0.015 mM for beta-ethynytyramine (R,S-1); Bos taurus [DeWolf 1989]
- 0.021 mM for 2,2'-Bi-(1H)-imidazole; Bos taurus [Townes 1990]
- 0.057 mM for beta-ethynytyramine (S-1, in the presence of ascorbate); Bos taurus [DeWolf 1989]
- 0.14 mM for Quinoline-2-carboxylic acid; Bos taurus [Townes 1990]
- 0.16 mM for 1-(4-Hydroxybenzyl)pyrazole; Bos taurus [Sirimanne 1987]
- 0.208 mM for beta-ethynytyramine (S-1); Bos taurus [DeWolf 1989]
- 0.37 mM for hydroquinone (pH: 4.9); Bos taurus [Rosenberg 1980]
- 0.41 mM for histidine; Bos taurus [Izumi 1975]
- 0.52 mM for 2-(4-Hydroxyphenyl)prop-2-enylamine; Bos taurus [Sirimanne 1987]
- 0.8 mM for 1-Isoquinolinecarboxylic acid; Bos taurus [Townes 1990]
- 0.98 mM for tyramine (at 10 mM ascorbate, 0.885 mM O2, pH 6 and 35°C); Drosophila melanogaster [Hess 2008]
- 1.05 mM for hydroquinone (pH: 5.9); Bos taurus [Rosenberg 1980]
- 1.1 mM for N-Phenylethylenediamine; Bos taurus [Sirimanne 1987]
- 1.23 mM for tyramine (at 10 mM ascorbate, 1.04 mM O2, pH 6 and 35°C); Drosophila melanogaster [Hess 2008]
- 1.25 mM for beta,beta-dideuterated tyramine (at 10 mM ascorbate, 0.587 mM O2, pH 6 and 35°C); Drosophila melanogaster [Hess 2008]
- 1.3 mM for tyramine (at 4 mM ascorbate, pH 6 and 35°C); Drosophila melanogaster [Hess 2008]
- 1.57 mM for tyramine (at 50 mM ascorbate, 0.854 mM O2, pH 6 and 35°C); Drosophila melanogaster [Hess 2008]
- 1.9 mM for tyramine (at 50 mM ascorbate, 0.608 mM O2, pH 6 and 35°C); Drosophila melanogaster [Hess 2008]
- 10.2 mM for tyramine (at 50 mM ascorbate, 0.059 mM O2, pH 6 and 35°C); Drosophila melanogaster [Hess 2008]
- 10.3 mM for tyramine (at 200 mM ascorbate, pH 6 and 35°C); Drosophila melanogaster [Hess 2008]
- 11.9 mM for 1-Benzylimidazole; Bos taurus [Sirimanne 1987]
- 13 mM for 1-Phenyl-1-aminomethylethene; Bos taurus [May 1983]
- 2 mM for beta,beta-dideuterated tyramine (at 10 mM ascorbate, 0.907 mM O2, pH 6 and 35°C); Drosophila melanogaster [Hess 2008]
- 2.03 mM for tyramine (at 50 mM ascorbate, 1.04 mM O2, pH 6 and 35°C); Drosophila melanogaster [Hess 2008]
- 2.07 mM for tyramine (at 10 mM ascorbate, 0.512 mM O2, pH 6 and 35°C); Drosophila melanogaster [Hess 2008]
- 2.1 mM for beta,beta-dideuterated tyramine (at 10 mM ascorbate, 0.215 mM O2, pH 6 and 35°C); Drosophila melanogaster [Hess 2008]
- 2.1 mM for tyramine (at 2 mM ascorbate, pH 6 and 35°C); Drosophila melanogaster [Hess 2008]
- 2.3 mM for 4-hydroxybenzaldehyde; Bos taurus [Sirimanne 1987]
- 2.4 mM for beta,beta-dideuterated tyramine (at 10 mM ascorbate, 0.395 mM O2, pH 6 and 35°C); Drosophila melanogaster [Hess 2008]
- 2.46 mM for tyramine (at 50 mM ascorbate, 0.395 mM O2, pH 6 and 35°C); Drosophila melanogaster [Hess 2008]
- 2.5 mM for 1-Phenylpropene; Bos taurus [Sirimanne 1987]
- 2.5 mM for 4-Hydroxy-alpha-methylstyrene; Bos taurus [Sirimanne 1987]
- 2.8 mM for beta,beta-dideuterated tyramine (at 10 mM ascorbate, 0.119 mM O2, pH 6 and 35°C); Drosophila melanogaster [Hess 2008]
- 2.8 mM for beta,beta-dideuterated tyramine (at 50 mM ascorbate, 0.416 mM O2, pH 6 and 35°C); Drosophila melanogaster [Hess 2008]
- 2.86 mM for beta,beta-dideuterated tyramine (at 50 mM ascorbate, 1.039 mM O2, pH 6 and 35°C); Drosophila melanogaster [Hess 2008]
- 2.9 mM for 1-(4-Hydroxybenzyl)-2-methylimidazole; Bos taurus [Sirimanne 1987]
- 20 mM for ascorbate; Gallus gallus [Long 1981]
- 26 mM for beta,beta-difluorophenethylamine (pH 6.0, 35°C); Bos taurus [Evans 2003]
- 3.3 mM for beta,beta-dideuterated tyramine (at 50 mM ascorbate, 0.598 mM O2, pH 6 and 35°C); Drosophila melanogaster [Hess 2008]
- 3.33 mM for tyramine (at 10 mM ascorbate, 0.103 mM O2, pH 6 and 35°C); Drosophila melanogaster [Hess 2008]
- 3.35 mM for beta,beta-dideuterated tyramine (at 10 mM ascorbate, 0.056 mM O2, pH 6 and 35°C); Drosophila melanogaster [Hess 2008]
- 3.5 mM for tyramine (at 10 mM ascorbate, 0.212 mM O2, pH 6 and 35°C); Drosophila melanogaster [Hess 2008]
- 3.5 mM for tyramine (at 10 mM ascorbate, pH 6 and 35°C); Drosophila melanogaster [Hess 2008]
- 3.6 mM for 3-Phenylpropene; Bos taurus [Sirimanne 1987]
- 3.6 mM for tyramine (at 100 mM ascorbate, pH 6 and 35°C); Drosophila melanogaster [Hess 2008]
- 3.97 mM for tyramine (at 50 mM ascorbate, 0.099 mM O2, pH 6 and 35°C); Drosophila melanogaster [Hess 2008]
- 4 mM for beta,beta-dideuterated tyramine (at 50 mM ascorbate, 0.907 mM O2, pH 6 and 35°C); Drosophila melanogaster [Hess 2008]
- 4.15 mM for tyramine (at 50 mM ascorbate, 0.214 mM O2, pH 6 and 35°C); Drosophila melanogaster [Hess 2008]
- 4.15 mM for tyramine (at 50 mM ascorbate, pH 6 and 35°C); Drosophila melanogaster [Hess 2008]
- 4.6 mM for 1-(3,4-Dihydroxybenzyl)imidazole; Bos taurus [Sirimanne 1987]
- 4.7 mM for 2-Phenylprop-2-enylamine; Bos taurus [Sirimanne 1987]
- 4.9 mM for 2-Bromo-3-(p-hydroxyphenyl)-1-propene; Bos taurus [Colombo 1984b]
- 5 mM for norepinephrine; Gallus gallus [Long 1981]
- 6 mM for beta,beta-dideuterated tyramine (at 50 mM ascorbate, 0.110 mM O2, pH 6 and 35°C); Drosophila melanogaster [Hess 2008]
- 6.8 mM for N-ethylaniline; Bos taurus [Sirimanne 1987]
- 7.4 mM for beta,beta-dideuterated tyramine (at 50 mM ascorbate, 0.063 mM O2, pH 6 and 35°C); Drosophila melanogaster [Hess 2008]
- 7.8 mM for beta,beta-dideuterated tyramine (at 50 mM ascorbate, 0.214 mM O2, pH 6 and 35°C); Drosophila melanogaster [Hess 2008]
- 7.82 mM for tyramine (at 10 mM ascorbate, 0.058 mM O2, pH 6 and 35°C); Drosophila melanogaster [Hess 2008]

KM:
- Km of N,N-dimethyl-1,4-phenylenediamine and ascorbic acid derivatives; Bos taurus [Wimalasena 1996]
- Km of ascorbate, tyramine and O2 as a function of pH and fumarate activation; Bos taurus [Kruse 1986]
- Km of benzyl cyanide analogs with or without 6% dimethylformamide; Bos taurus [Colombo 1984a]
- comparison of Km of native enzyme and dimeric and tetrameric species after treatment with dithiothreitol and iodoacetamide; Bos taurus [Ishida 1996]
- 0.0252 mM for tyramine (at 2 mM ascorbate, pH 6 and 35°C); Drosophila melanogaster [Hess 2008]
- 0.0876 mM for tyramine (at 10 mM ascorbate, 0.212 mM O2, pH 6 and 35°C); Drosophila melanogaster [Hess 2008]
- 0.088 mM for tyramine (at 10 mM ascorbate, pH 6 and 35°C); Drosophila melanogaster [Hess 2008]
- 0.0906 mM for beta,beta-dideuterated tyramine (at 10 mM ascorbate, 0.907 mM O2, pH 6 and 35°C); Drosophila melanogaster [Hess 2008]
- 0.094 mM for tyramine (at 10 mM ascorbate, 0.058 mM O2, pH 6 and 35°C); Drosophila melanogaster [Hess 2008]
- 0.096 mM for tyramine (at 4 mM ascorbate, pH 6 and 35°C); Drosophila melanogaster [Hess 2008]
- 0.0976 mM for tyramine (at 10 mM ascorbate, 1.04 mM O2, pH 6 and 35°C); Drosophila melanogaster [Hess 2008]
- 0.098 mM for tyramine (at 10 mM ascorbate, 0.512 mM O2, pH 6 and 35°C); Drosophila melanogaster [Hess 2008]
- 0.113 mM for tyramine (at 10 mM ascorbate, 0.103 mM O2, pH 6 and 35°C); Drosophila melanogaster [Hess 2008]
- 0.14 mM for O2 (in presence of tyramine); Bos taurus [Colombo 1984a]
- 0.145 mM for beta,beta-dideuterated tyramine (at 10 mM ascorbate, 0.395 mM O2, pH 6 and 35°C); Drosophila melanogaster [Hess 2008]
- 0.159 mM for tyramine (at 10 mM ascorbate, 0.885 mM O2, pH 6 and 35°C); Drosophila melanogaster [Hess 2008]
- 0.177 mM for beta,beta-dideuterated tyramine (at 10 mM ascorbate, 0.119 mM O2, pH 6 and 35°C); Drosophila melanogaster [Hess 2008]
- 0.178 mM for beta,beta-dideuterated tyramine (at 10 mM ascorbate, 0.215 mM O2, pH 6 and 35°C); Drosophila melanogaster [Hess 2008]
- 0.188 mM for tyramine (at 50 mM ascorbate, 0.059 mM O2, pH 6 and 35°C); Drosophila melanogaster [Hess 2008]
- 0.193 mM for beta,beta-dideuterated tyramine (at 50 mM ascorbate, 1.039 mM O2, pH 6 and 35°C); Drosophila melanogaster [Hess 2008]
- 0.2 mM for dopamine; Gallus gallus [Long 1981]
- 0.203 mM for beta,beta-dideuterated tyramine (at 10 mM ascorbate, 0.587 mM O2, pH 6 and 35°C); Drosophila melanogaster [Hess 2008]
- 0.215 mM for tyramine (at 50 mM ascorbate, 0.099 mM O2, pH 6 and 35°C); Drosophila melanogaster [Hess 2008]
- 0.23 mM for tyramine (at 50 mM ascorbate, 1.04 mM O2, pH 6 and 35°C); Drosophila melanogaster [Hess 2008]
- 0.231 mM for beta,beta-dideuterated tyramine (at 10 mM ascorbate, 0.056 mM O2, pH 6 and 35°C); Drosophila melanogaster [Hess 2008]
- 0.233 mM for beta,beta-dideuterated tyramine (at 50 mM ascorbate, 0.907 mM O2, pH 6 and 35°C); Drosophila melanogaster [Hess 2008]
- 0.235 mM for tyramine (at 50 mM ascorbate, 0.214 mM O2, pH 6 and 35°C); Drosophila melanogaster [Hess 2008]
- 0.235 mM for tyramine (at 50 mM ascorbate, pH 6 and 35°C); Drosophila melanogaster [Hess 2008]
- 0.242 mM for tyramine (at 50 mM ascorbate, 0.395 mM O2, pH 6 and 35°C); Drosophila melanogaster [Hess 2008]
- 0.245 mM for beta,beta-dideuterated tyramine (at 50 mM ascorbate, 0.214 mM O2, pH 6 and 35°C); Drosophila melanogaster [Hess 2008]
- 0.256 mM for tyramine (at 50 mM ascorbate, 0.608 mM O2, pH 6 and 35°C); Drosophila melanogaster [Hess 2008]
- 0.257 mM for beta,beta-dideuterated tyramine (at 50 mM ascorbate, 0.110 mM O2, pH 6 and 35°C); Drosophila melanogaster [Hess 2008]
- 0.265 mM for tyramine (at 200 mM ascorbate, pH 6 and 35°C); Drosophila melanogaster [Hess 2008]
- 0.316 mM for beta,beta-dideuterated tyramine (at 50 mM ascorbate, 0.598 mM O2, pH 6 and 35°C); Drosophila melanogaster [Hess 2008]
- 0.328 mM for beta,beta-dideuterated tyramine (at 50 mM ascorbate, 0.416 mM O2, pH 6 and 35°C); Drosophila melanogaster [Hess 2008]
- 0.341 mM for beta,beta-dideuterated tyramine (at 50 mM ascorbate, 0.063 mM O2, pH 6 and 35°C); Drosophila melanogaster [Hess 2008]
- 0.367 mM for tyramine (at 100 mM ascorbate, pH 6 and 35°C); Drosophila melanogaster [Hess 2008]
- 0.387 mM for tyramine (at 50 mM ascorbate, 0.854 mM O2, pH 6 and 35°C); Drosophila melanogaster [Hess 2008]
- 0.45 mM for 1-(4-chlorophenyl)-3-hydroxyguanidine (5 mM tyramine); Bos taurus [Slama 2004]
- 0.5-2 mM for tyramine (enzyme from serum of 5-weeks-old rats, at 37°C, pH not specified in the publication); Rattus norvegicus [Rahman 2012]
- 0.55 mM for tyramine; Bos taurus [Aunis 1973]
- 0.6 mM for ascorbate (in the absence of Cu2+); Felis catus [Fortin 1993]
- 0.79 mM for tyramine (enzyme from serum of 2-weeks-old rats, at 37°C, pH not specified in the publication); Rattus norvegicus [Rahman 2012]
- 0.8 mM for ascorbate; Homo sapiens [Frigon 1978]
- 0.92 mM for tyramine (enzyme from serum of 8-weeks-old rats, at 37°C, pH not specified in the publication); Rattus norvegicus [Rahman 2012]
- 0.93 mM for ascorbate (at 0.05 mM tyramine, pH 6 and 35°C); Drosophila melanogaster [Hess 2008]
- 1 mM for 3,4-Dihydroxyphenethylamine; Bos taurus [Klinman 1982]
- 1 mM for ascorbate (in the presence of Cu2+); Felis catus [Fortin 1993]
- 1.1 mM for ascorbate; Rattus norvegicus [Fortin 1993]
- 1.1 mM for ascorbate (with or without Cu2+); Felis catus [Fortin 1993]
- 1.22 mM for tyramine (enzyme from serum of 1-weeks-old rats, at 37°C, pH not specified in the publication); Rattus norvegicus [Rahman 2012]
- 1.25 mM for ascorbate; Bos taurus [Aunis 1973]
- 1.3 mM for 2-(4-Hydroxyphenyl)prop-2-enylamine; Bos taurus [Sirimanne 1987]
- 1.3 mM for tyramine; Bos taurus [Colombo 1984a]
- 1.37 mM for tyramine (enzyme from serum of 12-weeks-old rats, at 37°C, pH not specified in the publication); Rattus norvegicus [Rahman 2012]
- 1.4 mM for D-araboascorbic acid; Bos taurus [Suzuki 1997]
- 1.5 mM for L-xyloascorbic acid; Bos taurus [Suzuki 1997]
- 1.6 mM for 4-Hydroxybenzyl cyanide; Bos taurus [Colombo 1984a]
- 1.6 mM for tyramine (enzyme from serum of 15-weeks-old rats, at 37°C, pH not specified in the publication); Rattus norvegicus [Rahman 2012]
- 1.66 mM for tyramine (deglycosylated enzyme); Bos taurus [Hamos 1987]
- 1.9 mM for 1-(4-Hydroxybenzyl)imidazole; Bos taurus [Sirimanne 1987]
- 1.98 mM for ascorbate (at 0.1 mM tyramine, pH 6 and 35°C); Drosophila melanogaster [Hess 2008]
- 12.2 mM for 3-Phenylpropylamine; Bos taurus [Sirimanne 1987]
- 14 mM for octopamine; Bos taurus [May 1983]
- 16 mM for ascorbate (at 0.7 mM tyramine, pH 6 and 35°C); Drosophila melanogaster [Hess 2008]
- 17.2 mM for phenyl 2-aminoethyl sulfide; Bos taurus [Sirimanne 1987]
- 2 mM for ascorbate; Gallus gallus [Long 1981]
- 2 mM for tyramine; Homo sapiens, Bos taurus, Felis catus [Frigon 1978, Sirimanne 1987, Fortin 1993]
- 2.1 mM for tyramine (enzyme from serum of 27-weeks-old rats, at 37°C, pH not specified in the publication); Rattus norvegicus [Rahman 2012]
- 2.17 mM for tyramine (native enzyme); Bos taurus [Hamos 1987]
- 2.3 mM for D-xyloascorbic acid; Bos taurus [Suzuki 1997]
- 2.3 mM for tyramine; Rattus norvegicus [Fortin 1993]
- 2.7 mM for L-araboascorbic acid; Bos taurus [Suzuki 1997]
- 2.8 mM for 1-hydroxy-3-(4-methoxyphenyl)guanidine (pH 6.0, 28°C, 0.4 mM tyramine); Bos taurus [Slama 2004]
- 2.8 mM for O2 (in the presence of p-hydroxybenzyl cyanide); Bos taurus [Colombo 1984a]
- 20.4 mM for 3-Phenylpropylamine; Bos taurus [May 1983]
- 24 mM for 2-hydroxyphenethylamine; Bos taurus [Klinman 1982]
- 26.5 mM for phenyl 2-aminoethyl sulfide; Bos taurus [May 1983]
- 3.7 mM for 4-Hydroxy-alpha-methylstyrene; Bos taurus [Sirimanne 1987]
- 3.8 mM for 2-aminoindane (37°C, 0.2 M acetate buffe, pI 6, with 30 mM NEM, 1 mM K4Fe(CN)6, 5 mM CuSO4); Bos taurus [Mitrochkine 1998]
- 4.3 mM for 1-hydroxy-3-(4-methoxyphenyl)guanidine (pH 6.0, 28°C, 1.0 mM tyramine); Bos taurus [Slama 2004]
- 5.1 mM for 2-chlorophenethylamine; Bos taurus [Klinman 1982]
- 5.6 mM for ascorbate (at 0.3 mM tyramine, pH 6 and 35°C); Drosophila melanogaster [Hess 2008]
- 5.9 mM for 2-Bromo-3-(p-hydroxyphenyl)-1-propene; Bos taurus [Colombo 1984b]
- 6 mM for ascorbate; Bos taurus [Levin 1960]
- 6.7 mM for 2-Phenylprop-2-enylamine; Bos taurus [Sirimanne 1987]
- 7 mM for Phenylethylamine; Bos taurus [May 1983]
- 7.2 mM for 1-hydroxy-3-(4-methoxyphenyl)guanidine (pH 6.0, 28°C, 5.0 mM tyramine); Bos taurus [Slama 2004]
- 7.4 mM for phenylacetaldehyde; Bos taurus [Bossard 1986]
- 7.9 mM for phenylacetaldehyde; Bos taurus [Bossard 1986]
- 8.3 mM for 1-Phenyl-1-aminomethylethene; Bos taurus [May 1983]
- 9.1 mM for N-Phenylethylenediamine; Bos taurus [Sirimanne 1987]

References:
[Merkler 1995] Merkler, D.J.; Kulathila, R.; Francisco, W.A.; Ash, D.E.; Bell, J. The irreversible inactivation of two copper-dependent monooxygenases by sulfite: peptidylglycine alpha-amidating enzyme and dopamine beta-monooxygenase (1995), FEBS Lett., 366, 165-169.
[Colombo 1987] Colombo, G.; Papadopoulos, N.J.; Ash, D.E.; Villafranca, J.J. Characterization of highly purified dopamine beta-hydroxylase (1987), Arch. Biochem. Biophys., 252, 71-80.
[Frigon 1978] Frigon, R.P.; Stone, R.A. Human plasma dopamine beta-hydroxylase. Purification and properties (1978), J. Biol. Chem., 253, 6780-6786.
[Long 1981] Long, R.A.; Weppelman, R.M.; Taylor, J.E.; Tolman, R.L.; Olson, G. Purification and characterization of avian dopamine beta-hydroxylase (1981), Biochemistry, 20, 7423-7431.
[Aunis 1973] Aunis, D.; Miras-Portugal, M.T.; Mandel, P. Bovine adrenal medullary dopamine beta-hydroxylase: purification by affinity chromatography, kinetic studies and presence of essential histidyl residues (1973), Biochim. Biophys. Acta, 327, 313-327.
[Hamos 1987] Hamos, J.; Desai, P.R.; Villafranca, J.J. Characterization and kinetic studies of deglycosylated dopamine beta-hydroxylase (1987), FASEB J., 1, 143-148.
[Levin 1960] Levin, E.Y.; Levenberg, B.; Kaufman, S. The enzymatic conversion of 3,4-dihydroxyphenylethylamine to norepinephrine (1960), J. Biol. Chem., 235, 2080-2086.
[Friedman 1965] Friedman, S.; Kaufman, S. 3,4-dihydroxyphenylethylamine beta-hydroxylase. Physical properties, copper content, and role of copper in the catalytic acttivity (1965), J. Biol. Chem., 240, 4763-4773.
[Rosenberg 1980] Rosenberg, R.C.; Gimble, J.M.; Lovenberg, W. Inhibition of dopamine-beta-hydroxylase by alternative electron donors (1980), Biochim. Biophys. Acta, 613, 62-72.
[May 1983] May, S.W.; Mueller, P.W.; Padgette, S.R.; Herman, H.H.; Phillips, R.S. Dopamine-beta-hydroxylase: suicide inhibition by the novel olefinic substrate, 1-phenyl-1-aminomethylethene (1983), Biochem. Biophys. Res. Commun., 110, 161-168.
[Blackburn 1984] Blackburn, N.J.; Collison, D.; Sutton, J.; Mabbs, F.E. Kinetic and E.P.R. studies of cyanide and azide binding to the copper sites of dopamine (3,4-dihydroxyphenethylamine) beta-mono-oxygenase (1984), Biochem. J., 220, 447-454.
[Townes 1990] Townes, S.; Titone, C.; Rosenberg, R.C. Inhibition of dopamine beta-hydroxylase by bidentate chelating agents (1990), Biochim. Biophys. Acta, 1037, 240-247.
[DeWolf 1989] DeWolf, W.E.; Chambers, P.A.; Southan, C.; Saunders, D.; Kruse, L.I. Inactivation of dopamine beta-hydroxylase by beta-ethynyltyramine: kinetic characterization and covalent modification of an active site peptide (1989), Biochemistry, 28, 3833-3842.
[DeWolf 1988] DeWolf, W.E.; Carr, S.A.; Varrichio, A.; Goodhart, P.J.; Mentzer, M.A.; Roberts, G.D.; Southan, C.; Dolle, R.E.; Kruse, L.I. Inactivation of dopamine beta-hydroxylase by p-cresol: isolation and characterization of covalently modified active site peptides (1988), Biochemistry, 27, 9093-9101.
[Kruse 1986] Kruse, L.I.; DeWolf, W.E.; Chambers, P.A.; Goodhart, P.J. Design and kinetic characterization of multisubstrate inhibitors of dopamine beta-hydroxylase (1986), Biochemistry, 25, 7271-7278.
[Sirimanne 1987] Sirimanne, S.R.; Herman, H.H.; May, S.W. Interaction of dopamine beta-mono-oxygenase with substituted imidazoles and pyrazoles. Catalysis and inhibition (1987), Biochem. J., 242, 227-233.
[Bossard 1986] Bossard, M.J.; Klinman, J.P. Mechanism-based inhibition of dopamine beta-monooxygenase by aldehydes and amides (1986), J. Biol. Chem., 261, 16421-16427.
[Colombo 1984a] Colombo, G.; Rajashekhar, B.; Giedroc, D.P.; Villafranca, J.J. Alternate substrates of dopamine beta-hydroxylase. I. Kinetic investigations of benzyl cyanides as substrates and inhibitors (1984), J. Biol. Chem., 259, 1593-1600.
[Colombo 1984b] Colombo, G.; Rajashekhar, B.; Giedroc, D.P.; Villafranca, J.J. Mechanism-based inhibitors of dopamine beta-hydroxylase: inhibition by 2-bromo-3-(p-hydroxyphenyl)-1-propene (1984), Biochemistry, 23, 3590-3598.
[Klinman 1982] Klinman, J.P.; Krueger, M. Dopamine beta-hydroxylase: activity and inhibition in the presence of beta-substituted phenethylamines (1982), Biochemistry, 21, 67-75.
[May 1996] May, S.W.; Young, F.K.; Powers, J.L.; Gill-Woznichak, M.M. Mechanism-based inactivation of dopamine beta-monooxygenase in adrenal chromaffin cells (1996), Biochem. Biophys. Res. Commun., 228, 278-284.
[Izumi 1975] Izumi, H.; Hayakari, M.; Kondo, Y.; Takemoto, T. Inhibition of dopamine beta-monooxygenase by histidine (1975), Hoppe-Seyler's Z. Physiol. Chem., 356, 1831-1833.
[Ljones 1976] Ljones, T.; Skotland, T.; Flatmark, T. Purification and characterization of dopamine beta-hydroxylase from bovine adrenal medulla (1976), Eur. J. Biochem., 61, 525-533.
[Skotland 1979] Skotland, T.; Ljones, T. The enzyme-bound copper of dopamine beta-monooxygenase. Reaction with copper chelators, preparation of the apoprotein, and kinetics of the reconstitution by added copper (1979), Eur. J. Biochem., 94, 145-151.
[Wimalasena 1996] Wimalasena, K.; Dharmasena, S.; Wimalasena, D.S.; Hughbanks-Wheaton, D.K. Reduction of dopamine beta-monooxygenase. A unified model for apparent negative cooperativity and fumarate activation (1996), J. Biol. Chem., 271, 26032-26043.
[Abudu 1998] Abudu, N.; Banjaw, M.Y.; Ljones, T. Kinetic studies on the activation of dopamine beta-monooxygenase by copper and vanadium ions (1998), Eur. J. Biochem., 257, 622-629.
[Ishida 1996] Ishida, T.; Narita, M.; Nozaki, M.; Horiike, K. Selective cleavage and modification of the intersubunit disulfide bonds of bovine dopamine beta-monooxygenase: conversion of tetramer to active dimer (1996), J. Biochem., 120, 346-352.
[Suzuki 1997] Suzuki, E.; Kurata, T.; Shiabata, M.; Mori, M.; Arakawa, N. Activities of D- and L-xyloascorbic acid and D- and L-araboascorbic acid as a cofactor for dopamine b-hydroxylase reaction (1997), J. Nutr. Sci. Vitaminol., 43, 491-496.
[Caroldi 1994] Caroldi, S.; De Paris, P.; Zotti, S.; Zanella, I.; Brugnone, F. Effects of disulfiram on serum dopamine-beta-hydroxylase and blood carbon disulphide concentrations in alcoholics (1994), J. Appl. Toxicol., 14, 77-80.
[De Paris 1995] De Paris, P.; Caroldi, S. In vitro effect of dithiocarbamate pesticides and of CaNa2EDTA on human serum dopamine-beta-hydroxylase (1995), Biomed. Environ. Sci., 8, 114-121.
[Fortin 1993] Fortin, D.; Coulon, J.F.; Roberge, A.G. Comparative study of biochemical parameters and kinetic properties of dopamine-beta-hydroxylase activity from cat and rat adrenals (1993), Comp. Biochem. Physiol. B, 104, 567-575.
[Reedy 1995] Reedy, B.J.; Murthy, N.N.; Karlin, K.D.; Blackburn, N.J. Isocyanides as ligand-directed indicators of Cu(I) coordination in copper proteins. Probing the inequivalence of the Cu(I) centers in reduced dopamine-beta-monooxygenase (1995), J. Am. Chem. Soc., 117, 9826-9831.
[Feng 1995] Feng, Z.; Sabban, E.L. Regulation of the translation and processing of rat dopamine beta-hydroxylase by metal ions in a cell free system (1995), Biochem. Mol. Biol. Int., 36, 339-345.
[Mitrochkine 1998] Mitrochkine, A.A.; Eydoux, E.; Gil, G.; Reglier, M. Aminoindanes in oxygen atom transfer reactions, 1: Enzymatic hydroxylation by dopamine beta-hydroxylase (1998), Eur. J. Org. Chem., 1998, 1171-1176.
[Slama 2004] Slama, P.; Boucher, J.L.; Reglier, M. Aromatic N-hydroxyguanidines as new reduction cosubstrates for dopamine beta-hydroxylase (2004), Biochem. Biophys. Res. Commun., 316, 1081-1087.
[Terland 2003] Terland, O.; Flatmark, T. Anion- and pH-dependent activation of the soluble form of dopamine beta-hydroxylase (2003), Biochem. J., 369, 675-679.
[Seike 2003] Seike, Y.; Takeuchi, F.; Tsubaki, M. Reversely-oriented cytochrome b561 in reconstituted vesicles catalyzes transmembrane electron transfer and supports extravesicular dopamine beta-hydroxylase activity (2003), J. Biochem., 134, 859-867.
[Evans 2003] Evans, J.P.; Ahn, K.; Klinman, J.P. Evidence that dioxygen and substrate activation are tightly coupled in dopamine beta-monooxygenase: Implications for the reactive oxygen species (2003), J. Biol. Chem., 278, 49691-49698.
[Klinman 2006] Klinman, J.P. The copper-enzyme family of dopamine b-monooxygenase and peptidylglycine a-hydroxylating monooxygenase: Resolving the chemical pathway for substrate hydroxylation (2006), J. Biol. Chem., 281, 3013-3016.
[Nelson 2009] Nelson, K.T.; Prohaska, J.R. Copper deficiency in rodents alters dopamine beta-mono-oxygenase activity, mRNA and protein level (2009), Br. J. Nutr., 102, 18-28.
[Cheng 2008] Cheng, S.Y.; Serova, L.I.; Glazkova, D.; Sabban, E.L. Regulation of rat dopamine beta-hydroxylase gene transcription by early growth response gene 1 (Egr1) (2008), Brain Res., 1193, 1-11.
[Hess 2008] Hess, C.; McGuirl, M.; Klinman, J. Mechanism of the insect enzyme, tyramine beta-monooxygenase, reveals differences from the mammalian enzyme, dopamine beta-monooxygenase (2008), J. Biol. Chem., 283, 3042-3049.
[Rahman 2012] Rahman, M.K.; Choudhary, M.I.; Islam, M.R.; Hafizur, R.M. Developmental changes of catecholamine-mediating enzyme - dopamine-beta-hydroxylase and its cofactors in central and peripheral tissues and serum of long-evans rats (2012), Int. J. Biomed. Sci., 8, 194-203.
[Kapoor 2011] Kapoor, A.; Shandilya, M.; Kundu, S. Structural insight of dopamine beta-hydroxylase, a drug target for complex traits, and functional significance of exonic single nucleotide polymorphisms (2011), PLoS ONE, 6, e26509.
[Xu 2016] Xu, Q.; Song, Y.; Liu, R.; Chen, Y.; Zhang, Y.; Li, Y.; Zhao, W.; Chang, G.; Chen, G. The dopamine beta-hydroxylase gene in Chinese goose (Anas cygnoides) cloning, characterization, and expression during the reproductive cycle (2016), BMC Genet., 17, 48 .
[Kim 2014] Kim, S.; Park, J.; Moon, J.; Choi, H. Alpha-synuclein interferes with cAMP/PKA-dependent upregulation of dopamine beta-hydroxylase and is associated with abnormal adaptive responses to immobilization stress (2014), Exp. Neurol., 252, 63-74 .
[Cheng 2016] Cheng, W.; Ka, Y.W.; Chang, C.C. Dopamine beta-hydroxylase participate in the immunoendocrine responses of hypothermal stressed white shrimp, Litopenaeus vannamei (2016), Fish Shellfish Immunol., 59, 166-178 .
[Cheng 2017] Cheng, W.; Ka, Y.W.; Chang, C.C. Involvement of dopamine beta-hydroxylase in the neuroendocrine-immune regulatory network of white shrimp, Litopenaeus vannamei (2017), Fish Shellfish Immunol., 68, 92-101 .
[Punchaichira 2017] Punchaichira, T.J.; Dey, S.K.; Mukhopadhyay, A.; Kundu, S.; Thelma, B.K. Characterization of SNPs in the dopamine-beta-hydroxylase gene providing new insights into its structure-function relationship (2017), Neurogenetics, 18, 155-168 .
[Vendelboe 2016] Vendelboe, T.V.; Harris, P.; Zhao, Y.; Walter, T.S.; Harlos, K.; El Omari, K.; Christensen, H.E. The crystal structure of human dopamine beta-hydroxylase at 2.9 A resolution (2016), Sci. Adv., 2, e1500980 .